Impairment, Endothelial network leads to Altered, Cardiovascular development/function
Key event relationship 976, AOP-Wiki
Upstream event: Impairment, Endothelial network
Downstream event: Altered, Cardiovascular development/function

Taxa (evidence): chicken (high), zebrafish (high), mammals (high)
Life stages: Embryo (high), Development (high), Adult (moderate)
Sex: Unspecific (high)

Part of:
- Aryl hydrocarbon receptor activation leading to early life stage mortality, via reduced VEGF (AOP 150)

Description:
The formation of new blood vessels during development occurs via de novo assembly of blood vessels from angioblast precursors (vasculogenesis) and formation of new capillary sprouts from preexisting vessels (angiogenesis) (Ivnitski-Steele and Walker 2005). The epicardium is a single cell layer that spreads over the surface of the heart during embryo development and is the source of angioblasts, which penetrate into the myocardium, providing the endothelial and mural cell progenitor populations that eventually form the entire coronary vasculature (Ivnitski-Steele and Walker 2005; Viragh et al. 1993; Vrancken Peeters et al. 1999). The development of the vasculature into highly branched conduits needs to occur in numerous sites and in precise patterns to supply oxygen and nutrients to the rapidly expanding tissue of the embryo; aberrant regulation and coordination of angiogenic signals during development result in impaired organ development (Chung and Ferrara 2011).

Biological plausibility:
The importance of endothelial cell migration, proliferation and integrity in neovascularization and organogenesis is well documented (Chung and Ferrara 2011; Ivnitski-Steele and Walker 2005).

Empirical evidence:
Include consideration of temporal concordance here
- 2,3,7,8-tetrachlorodibenzo-p-dioxin (TCDD) induced cardiotoxicity in zebrafish coincides with epicardium formation. Cardiotoxicity begins at 48 hours post fertilization (hpf; start of pre-epicardium formation) and starts to decline at 5 days post fertilization, which is about the time the initial epicardial cell layer is complete. Cardiotoxicity disappears at 2 weeks, after epicardium formation is complete. TCDD prevented the formation of the epicardial cell layer when exposed 4hpf, and blocked epicardial expansion from the ventricle to the atrium following exposure at 96hpf. These effects ultimately result in valve malformation, reduced heart size, impaired development of the bulbus arteriosus, decreased cardiac output, reduced end diastolic volume, decreased peripheral blood flow, edema and death (Plavicki et al. 2013).
- Significant decreases in cardiomyocyte proliferation and thinning of the ventricular wall were observed in chicken embryos exposed to PCB58 (Carro et al. 2013).
- TCDD inhibition of coronary development is preceded by a decrease in myocyte proliferation and an increase in cardiac apoptosis (Ivnitski et al. 2001)
- Sectioned and stained heart samples from patients with ischemic heart disease lack epicardial cells (Di et al. 2010)
- Juvenile mice with induced cardiovascular disease show altered heart morphology and function, including epithelial dysfunction (Kopf et al. 2008).

Uncertainties and inconsistencies:
No uncertainties or inconsistencies to report.

Quantitative understanding:
This relationship has not been quantitatively described.

Taxonomic applicability:
The importance of endothelial integrity for normal cardiac function has been demonstrated in zebrafish (Plavicki et al. 2013) and chicken (Carro et al. 2013; Ivnitski et al. 2001) embryos as well as mammals (Kopf et al 2008; Paulus 1994).

References:
1. Carro, T., Taneyhill, L. A., and Ottinger, M. A. (2013). The effects of an environmentally relevant 58 congener polychlorinated biphenyl (PCB) mixture on cardiac development in the chick embryo. Environ. Toxicol. Chem.
2. Chung, A. S., and Ferrara, N. (2011). Developmental and pathological angiogenesis. Annu. Rev. Cell Dev. Biol. 27, 563-584.
3. Ivnitski, I., Elmaoued, R., and Walker, M. K. (2001). 2,3,7,8-tetrachlorodibenzo-p-dioxin (TCDD) inhibition of coronary development is preceded by a decrease in myocyte proliferation and an increase in cardiac apoptosis. Teratology 64(4), 201-212.
4. Ivnitski-Steele, I., and Walker, M. K. (2005). Inhibition of neovascularization by environmental agents. Cardiovasc. Toxicol. 5(2), 215-226.
5. Plavicki, J., Hofsteen, P., Peterson, R. E., and Heideman, W. (2013). Dioxin inhibits zebrafish epicardium and proepicardium development. Toxicol. Sci. 131(2), 558-567.
6. Viragh, S., Gittenberger-de Groot, A. C., Poelmann, R. E., and Kalman, F. (1993). Early development of quail heart epicardium and associated vascular and glandular structures. Anat. Embryol. (Berl) 188(4), 381-393.
7. Vrancken Peeters, M. P., Gittenberger-de Groot, A. C., Mentink, M. M., and Poelmann, R. E. (1999). Smooth muscle cells and fibroblasts of the coronary arteries derive from epithelial-mesenchymal transformation of the epicardium. Anat. Embryol. (Berl) 199(4), 367-378.
8. Di, M. F., Castaldo, C., Nurzynska, D., Romano, V., Miraglia, R., and Montagnani, S. (2010). Epicardial cells are missing from the surface of hearts with ischemic cardiomyopathy: a useful clue about the self-renewal potential of the adult human heart? Int. J Cardiol. 145(2), e44-e46.
9. Kopf, P. G., Huwe, J. K., and Walker, M. K. (2008). Hypertension, cardiac hypertrophy, and impaired vascular relaxation induced by 2,3,7,8-tetrachlorodibenzo-p-dioxin are associated with increased superoxide. Cardiovasc. Toxicol. 8(4), 181-193.
10. Paulus, W. J. (1994). Endothelial control of vascular and myocardial function in heart failure. Cardiovasc. Drugs Ther. 8(3), 437-446.